PPP2R5D: pathway-derived functional interactions
Reactome functional interaction network. Organism: Homo sapiens.

- PPP2R5D acts on [activation] TH.
- PPP2R5D acts on [catalysis] MAPK1, MAPK3, MAPK7, MLXIPL, PFKFB1, PPP1R1B, RAF1.
- PPP2R5D inhibits (-) [inhibition] MAP1B.
- PPP2R5D inhibits (-) and is acted on by [activation, catalysis, inhibition, same complex] GSK3B.
- PPP2R5D inhibits (-) and is acted on by [activation, inhibition] CSNK2A1.
- PPP2R5D is acted on by [activation, same reaction] DVL1.
- PPP2R5D is acted on by [activation] SNCA.
- PPP2R5D is acted on by [catalysis, same complex] CSNK1A1, CSNK1D, CSNK1E, CSNK1G2, CSNK1G3.
- PPP2R5D is functionally linked, without direction, to [activation, inhibition, same complex, shared input] APC, AXIN1, CTNNB1.
- PPP2R5D is functionally linked, without direction, to [same complex, shared input] APC2, AURKA, AURKB, BTRC, FBXW11, TBL1X, TBL1XR1, TBL1Y.
- PPP2R5D is functionally linked, without direction, to [same reaction] NOTCH1.
- PPP2R5D is functionally linked, without direction, to [shared input] PPP1CC.
- PPP2R5D is inhibited by (-) [inhibition] AKT1, AKT2, AKT3, NKD1, YWHAB, YWHAG, YWHAQ.